A KEGG ortholog group

Reactions catalysed:
* trans-Aconitate <=> Itaconate + CO2 (R11749)

Pathways:
* C5-Branched dibasic acid metabolism (map00660)
* Metabolic pathways (map01100)

Functional classification:
* Enzymes > 4. Lyases > 4.1  Carbon-carbon lyases > 4.1.1  Carboxy-lyases > 4.1.1.113  this ortholog

Name of this ortholog: trans-aconitate decarboxylase
KEGG ortholog K22004
Symbol: TAD1
EC: 4.1.1.113

Cross-references:
* COG: COG0015

References:
* Geiser E et al. Ustilago maydis produces itaconic acid via the unusual intermediate trans-aconitate. Microb Biotechnol 9:116-26 (2016) doi:10.1111/1751-7915.12329
